INPP1, inositol polyphosphate-1-phosphatase (Macaca mulatta)
============================================================

Lipid-related gene in the LIPID MAPS Proteome Database (LMP014259). Gene ID 703301. UniProt H9H374.

Alternate names: inositol polyphosphate-1-phosphatase;
Map Location: chromosome:12
KEGG pathways: Inositol phosphate metabolism; Inositol phosphate metabolism, Ins(1,3,4,5)P4 => Ins(1,3,4)P3 => myo-inositol; Metabolic pathways; Phosphatidylinositol signaling system
GO process: phosphatidylinositol phosphorylation (IEA)
Domains: Inositol monophosphatase, conserved site; Inositol monophosphatase, metal-binding site; Inositol_monophosphatase